Regulated entity: UBE2B
Type: protein
Organism: Homo sapiens
Identifier: P63146
Protein name: Ubiquitin-conjugating enzyme E2 B

Curated causal relations that act on it:
- Ub:E1 (UBA1 substrate) (complex: UBA1, Ubiquitin) up-regulates the activity of UBE2B by ubiquitination.
  Evidence (PMID 34199813; Homo sapiens): The ubiquitination process is mediated sequentially by three classes of enzymes consisting of a Ub-activating enzyme E1, a Ub-conjugating enzyme E2, and a Ub ligase E3. Ub is first activated by E1 in an adenosine 5′-triphosphate (ATP)-dependent manner t
- Ub:E1 (UBA6 substrate) (complex: UBA6, Ubiquitin) up-regulates the activity of UBE2B by ubiquitination.
  Evidence (PMID 34199813; Homo sapiens): The ubiquitination process is mediated sequentially by three classes of enzymes consisting of a Ub-activating enzyme E1, a Ub-conjugating enzyme E2, and a Ub ligase E3. Ub is first activated by E1 in an adenosine 5′-triphosphate (ATP)-dependent manner t